A KEGG ortholog group

[Functional classification]
  KEGG Orthology (KO) > Brite Hierarchies > Protein families: genetic information processing > Ubiquitin system
  Ubiquitin system > Ubiquitin ligases (E3) > Multi subunit Ring-finger type E3 > Cul3 complex > Adoptor and target recognizing subunit (BTB)

The ortholog described above: ankyrin repeat and BTB/POZ domain-containing protein 2
KEGG ortholog K10521
Symbol: ABTB2

[Genes in model organisms]
  Homo sapiens (human): ABTB2
  Mus musculus (house mouse): Abtb2
  Drosophila melanogaster (fruit fly): CG43980
  Rattus norvegicus (rat): Abtb2
  Danio rerio (zebrafish): abtb2b, abtb2a

[References]
  Roy A and Pahan K. Ankyrin repeat and BTB/POZ domain containing protein-2 inhibits the aggregation of alpha-synuclein: implications for Parkinson's disease. FEBS Lett 587:3567-74 (2013) doi:10.1016/j.febslet.2013.09.020
